MNXR195631: putrescine N-methyltransferase

Reaction: S-adenosyl-L-homocysteine (MNXM1102167) + H(+) (MNXM1) + N-methylputrescine (MNXM2704) = putrescine (MNXM118) + (S)-S-adenosyl-L-methionine (MNXM1363766)
Mass and charge balanced.
Compounds:
- S-adenosyl-L-homocysteine (MNXM1102167; chebi:57856), C14H20N6O5S, charge 0, SMILES NC1=NC=NC2=C1N=CN2[C@@H]1O[C@H](CSCC[C@H]([NH3+])C(=O)[O-])[C@@H](O)[C@H]1O
- H(+) (MNXM1; mnx:PROTON), H, charge 1, SMILES [H+]
- N-methylputrescine (MNXM2704; chebi:58039), C5H16N2, charge 2, SMILES C[NH2+]CCCC[NH3+]
- putrescine (MNXM118; chebi:326268), C4H14N2, charge 2, SMILES [NH3+]CCCC[NH3+]
- (S)-S-adenosyl-L-methionine (MNXM1363766; chebi:142094), C15H23N6O5S, charge 1, SMILES C[S@@+](CC[C@H]([NH3+])C(=O)[O-])C[C@H]1O[C@@H](N2C=NC3=C2N=CN=C3N)[C@H](O)[C@@H]1O
EC numbers: 2.1.1.53 (putrescine N-methyltransferase)

The same reaction in each source database:
- SABIO-RK 1394: S-Adenosyl-L-methionine + Putrescine = S-Adenosyl-L-homocysteine + N-Methylputrescine
